Organism: Homo sapiens
Category: Metabolite Pathway / Drug Action

Description:
Torsemide, also known as torasemide is a pharmacologically-active small molecule that belongs to the drug class of loop diuretics. It is commonly used to manage hypertension and edema in cases of congestive heart failure as it acts as a diuretic by blocking sodium transporters NKCC2 on the thick ascending limb of the Loop of Henle in the renal tissues. Specifically it acts on solute carrier family 12 member 1. This prevents the reuptake of sodium into the Loop of Henle which consequentially reduces the uptake of water and serves to both increase water loss and reduce blood pressure. Torsemide appears to reduce blood pressure beyond its action in reducing salt uptake in the Loop of Henle; it also seems to be involved in reducing vasoconstriction by blocking the action of angiotensin II.

Reactions and transport:
1. Transport: Torasemide [Cytosol] => Torasemide [Extracellular Space]; transporter: Solute carrier family 22 member 6 (SLC22A6)
2. Transport: L-Cysteine [Extracellular Space] => L-Cysteine [Cytosol]; transporter: Neutral and basic amino acid transport protein rBAT/B(0,+)-type amino acid transporter 1 (SLC3A1, SLC7A9)
3. Transport: Organic Anion [Cytosol] => Organic Anion [Extracellular Space]; transporter: Solute carrier family 22 member 6 (SLC22A6)
4. Transport: Chloride ion [Cytosol] + Potassium [Cytosol] => Chloride ion [Extracellular Space] + Potassium [Extracellular Space]; transporter: Solute carrier family 12 member 6 (SLC12A6)
5. Transport: Sodium [Extracellular Space] + 2 Chloride ion [Extracellular Space] + Potassium [Extracellular Space] => 2 Chloride ion [Cytosol] + Potassium [Cytosol] + Sodium [Cytosol]; transporter: Solute carrier family 12 member 1 (SLC12A1)
6. Transport: Sodium [Extracellular Space] + Chloride ion [Extracellular Space] => Chloride ion [Cytosol] + Sodium [Cytosol]; transporter: Solute carrier family 12 member 3 (SLC12A3)
7. Transport: Chloride ion [Cytosol] => Chloride ion [Extracellular Space]; transporter: Chloride channel protein ClC-Ka (CLCNKA)
8. Transport: Imino acids [Extracellular Space] + Sodium [Extracellular Space] + Chloride ion [Extracellular Space] => Imino acids [Cytosol] + Chloride ion [Cytosol] + Sodium [Cytosol]; transporter: Sodium- and chloride-dependent transporter XTRP3 (SLC6A20)
9. Transport: 3 Sodium [Cytosol] + 2 Potassium [Extracellular Space] => 3 Sodium [Extracellular Space] + 2 Potassium [Cytosol]; transporter: Sodium/potassium ATPase (ATP1B2, ATP1A1, ATP1B1, FXYD2, ATP1A4, ATP1A2, ATP1B3, ATP1A3)
10. Transport: Organic Cation [Cytosol] => Organic Cation [Extracellular Space]; transporter: Solute carrier family 22 member 2 (SLC22A2)
11. Transport: Sodium [Extracellular Space] => Sodium [Cytosol]; transporter: Epithelial Sodium Channel (SCNN1G, SCNN1D, SCNN1B, SCNN1A)
12. Transport: Large Neutral Amino Acids [Cytosol] => Large Neutral Amino Acids [Extracellular Space]; transporter: SLC3A2/4F2hc Large neutral amino acids transporter small subunit 1 (SLC7A5, SLC3A2), SLC3A2/4F2hc Large neutral amino acids transporter small subunit 2 (SLC7A8, SLC3A2)
13. Transport: Sodium [Extracellular Space] + L-Amino acid [Extracellular Space] => L-Amino acid [Cytosol] + Sodium [Cytosol]; transporter: Excitatory amino acid transporter 3 (SLC1A1)
14. Transport: L-Amino acid [Cytosol] + Sodium [Cytosol] => Sodium [Extracellular Space] + L-Amino acid [Extracellular Space]; transporter: Sodium-coupled neutral amino acid transporter 4 (SLC38A4)
15. Transport: L-Amino acid [Cytosol] + Sodium [Cytosol] => Sodium [Extracellular Space] + L-Amino acid [Extracellular Space]; transporter: SLC3A2/4F2hc Y+L amino acid transporter 2 (SLC3A2, SLC7A6), SLC3A2/4F2hc Y+L amino acid transporter 1 (SLC7A7, SLC3A2)
16. Transport: Hydrogen carbonate [Extracellular Space] => Hydrogen carbonate [Cytosol]
17. Transport: Hydrogen carbonate [Cytosol] => Hydrogen carbonate [Extracellular Space]
18. Transport: Urea [Cytosol] => Urea [Extracellular Space]; transporter: Urea transporter 2 (SLC14A2)
19. Transport: Urea [Extracellular Space] => Urea [Cytosol]; transporter: Urea transporter 2 (SLC14A2)

Regulation:
Inhibition (-): Solute carrier family 12 member 1 (SLC12A1) [Cell Membrane]; Torasemide Inhibition of Solute carrier family 12 member 1; Torasemide [Extracellular Space]

Linked pathways:
Torasemide Inhibition of Solute carrier family 12 member 1; Transcription/Translation (SMP0000019) via Epithelial Sodium Channel, Sodium/potassium ATPase, Active Mineralocorticoid receptor (Homo sapiens)_Aldosterone

Proteins:
Sodium/potassium-transporting ATPase subunit alpha-3 (ATP1A3, P13637); Solute carrier family 22 member 2 (SLC22A2, O15244); ATPase, (Na+)/K+ transporting, beta 4 polypeptide (B7ZKV8); Chloride channel protein ClC-Ka (CLCNKA, P51800); Sodium/potassium-transporting ATPase subunit gamma (FXYD2, P54710); Large neutral amino acids transporter small subunit 2 (SLC7A8, Q9UHI5); Sodium/potassium-transporting ATPase subunit beta-3 (ATP1B3, P54709); Solute carrier family 12 member 6 (SLC12A6, Q9UHW9); Sodium- and chloride-dependent transporter XTRP3 (SLC6A20, Q9NP91); Solute carrier family 22 member 6 (SLC22A6, Q4U2R8); 4F2 cell-surface antigen heavy chain (SLC3A2, P08195); Y+L amino acid transporter 1 (SLC7A7, Q9UM01); Y+L amino acid transporter 2 (SLC7A6, Q92536); Sodium/potassium-transporting ATPase subunit beta-1 (ATP1B1, P05026); Amiloride-sensitive sodium channel subunit delta (SCNN1D, P51172); Solute carrier family 12 member 3 (SLC12A3, P55017); Amiloride-sensitive sodium channel subunit beta (SCNN1B, P51168); Sodium/potassium-transporting ATPase subunit beta-2 (ATP1B2, P14415); Excitatory amino acid transporter 3 (SLC1A1, P43005); Sodium/potassium-transporting ATPase subunit alpha-4 (ATP1A4, Q13733); Urea transporter 2 (SLC14A2, Q15849); Sodium/potassium-transporting ATPase subunit alpha-1 (ATP1A1, P05023); Sodium-coupled neutral amino acid transporter 4 (SLC38A4, Q969I6); Amiloride-sensitive sodium channel subunit alpha (SCNN1A, P37088); B(0,+)-type amino acid transporter 1 (SLC7A9, P82251); Neutral and basic amino acid transport protein rBAT (SLC3A1, Q07837); Large neutral amino acids transporter small subunit 1 (SLC7A5, Q01650); Mineralocorticoid receptor (NR3C2, P08235); Amiloride-sensitive sodium channel subunit gamma (SCNN1G, P51170); Sodium/potassium-transporting ATPase subunit alpha-2 (ATP1A2, P50993); Solute carrier family 12 member 1 (SLC12A1, Q13621)

Metabolites:
Aldosterone; Chloride ion; Hydrogen carbonate; Imino acids; L-Amino acid; L-Cysteine; Large Neutral Amino Acids; Organic Anion; Organic Cation; Potassium; Sodium; Torasemide; Urea

References:
PMID 10653443, PMID 1092541, PMID 10406837, PMID 17460608, PMID 29126136, PMID 8640224, PMID 16572171, PMID 21613606, PMID 15644426, PMID 17502342, PMID 15914676, PMID 8812482, PMID 12112667, PMID 8528245, PMID 2430951, PMID 7536695

Pathway: Torsemide Action Pathway (SMP0000118, PW000338)